Pathway: fatty acid biosynthesis
Organism: Cytophaga hutchinsonii (strain ATCC 33406 / DSM 1761 / CIP 103989 / NBRC 15051 / NCIMB 9469 / D465)

Class: Lipid metabolism

Member: Acyl carrier protein, gene acpP (CHU_1398), UniProt Q11V97
  Location: Cytoplasm
  Function: Carrier of the growing fatty acid chain in fatty acid biosynthesis.
  Evidence for the pathway: by sequence model
Member: Enoyl-[acyl-carrier-protein] reductase [NADH], gene fabV (CHU_1071), UniProt Q11W68, EC 1.3.1.9
  a 2,3-saturated acyl-[ACP] + NAD(+) = a (2E)-enoyl-[ACP] + NADH + H(+) [RHEA:10240]
  Evidence for the pathway: by sequence model
